Relations of Homo sapiens ZNF397 in Comparative Toxicogenomics Database, through Pathway Commons
Pathway Commons computed the links between genes from records about chemicals. Many just mean that two genes share a chemical or a treatment in the cited papers.

ZNF397 has its expression controlled by INS [PMID 28628672]; NOG [PMID 27188386]; TGFB1 [PMID 30165855].
ZNF397 is affected by 17beta-estradiol [PMID 30165855]; 3-isobutyl-1-methyl-7H-xanthine [PMID 28628672]; 4,4'-sulfonyldiphenol [PMID 28628672]; Butylparaben [PMID 17121429]; CGP 52608 [PMID 28238834]; Delta(9)-tetrahydrocannabinol [PMID 29691375]; Resveratrol [PMID 23557933]; all-trans-retinoic acid [PMID 33167477]; belinostat [PMID 27188386]; benzo[a]pyrene [PMID 20064835]; bisphenol A [PMID 28628672]; copper(II) sulfate [PMID 19549813]; dexamethasone [PMID 28628672]; dorsomorphin [PMID 27188386]; doxorubicin [PMID 29803840]; indometacin [PMID 28628672]; methylmercury chloride [PMID 28001369]; methylparaben [PMID 17121429]; phenylmercury acetate [PMID 26272509, 27188386]; trichostatin A [PMID 24935251, 26272509, 27188386]; valproic acid [PMID 23179753, 24383497, 24935251, 25192806, 26272509, 27188386].
ZNF397 is in a complex with RORA.